PCSK1
Organism: Homo sapiens
Identifier: P29120
Protein name: Neuroendocrine convertase 1

Regulation collected from pathway and interaction resources:
- PAX6 (Paired box protein Pax-6) induces transcription of PCSK1 [ExTRI, GEREDB, HOCOMOCO, Pavlidis2021, SIGNOR, TRRUST, DoRothEA confidence A; PMID 19034419, 23056534, 24047795]
- ATF1 (Cyclic AMP-dependent transcription factor ATF-1) induces transcription of PCSK1 [RegNetwork, SIGNOR, TRED, TRRUST, DoRothEA confidence A; PMID 8999965]
- CREB1 (Cyclic AMP-responsive element-binding protein 1) induces transcription of PCSK1 [DoRothEA-A, HTRI, HTRIdb, RegNetwork, SIGNOR, TRED, TRRUST, DoRothEA confidence A; PMID 8999965]
- MAFA (Transcription factor MafA) induces transcription of PCSK1 [ExTRI, SIGNOR; PMID 17149590]
- REST (RE1-silencing transcription factor) represses transcription of PCSK1 [ENCODE-proximal, ReMap, TRRUST, DoRothEA confidence B; PMID 19118055]

Intercellular roles and location: ecm, intracellular, receptor, secreted